Pathway figure: Bioinformatic workflow for reconstructing the carbohydrate and glycan metabolic pathways of the A
Paper: Understanding Snail Mucus Biosynthesis and Shell Biomineralisation through Genomic Data Mining of the Reconstructed Carbohydrate and Glycan Metabolic Pathways of the Giant African Snail (Achatina fulica). Pornpavee Nualnisachol, et al. Biology (Basel). 2023 Jun;12(6). PMC10295696, F1

Caption: Overview of the bioinformatic workflow for reconstructing the carbohydrate and glycan metabolic pathways of the A. fulica snail based on the GhostKOALA assignment (grey arrows). The 367 proteins were confirmed by cross-checking with pathway and protein member information (brown arrow). The pathway gaps are successfully filled with additional enzymes by adjusting the KEGG pathway search parameters, manual curation, and protein domain and structure prediction (blue arrows). The unrelated proteins were removed from the candidate list (red arrows)
